(Glc)1(Ser)1 (cpd21737) in ModelSEED biochemistry

KEGG G13051

Formed in:
- UDP-glucose + Protein serine <=> UDP + (Glc)1(Ser)1 (rxn39946)
Consumed in:
- UDP-xylose + (Glc)1(Ser)1 <=> UDP + (Glc)1(Xyl)1(Ser)1 (rxn39935)